THJ-2201
Homo sapiens, Comparative Toxicogenomics Database, MeSH C000628091

THJ-2201 affects the localization of protein:
- BAX, BCL2 (PMID 30796436)

THJ-2201 results in increased activity of protein:
- CASP3 (PMID 30796436)

Interactions in context:
- THJ-2201 binds to and results in increased activity of CNR1 protein (PMID 26875756)
- THJ-2201 inhibits the reaction [3-(2-hydroxy-4-(1,1-dimethylheptyl)phenyl)-4-(3-hydroxypropyl)cyclohexanol binds to and results in increased activity of CNR1 protein] (PMID 27429655)
- THJ-2201 inhibits the reaction [[3-(2-hydroxy-4-(1,1-dimethylheptyl)phenyl)-4-(3-hydroxypropyl)cyclohexanol binds to and results in increased activity of CNR1 protein] inhibits the reaction [Colforsin results in increased chemical synthesis of Cyclic AMP]] (PMID 27429655)
- THJ-2201 inhibits the reaction [3-(2-hydroxy-4-(1,1-dimethylheptyl)phenyl)-4-(3-hydroxypropyl)cyclohexanol binds to and results in increased activity of CNR2 protein] (PMID 27429655)
- THJ-2201 inhibits the reaction [[3-(2-hydroxy-4-(1,1-dimethylheptyl)phenyl)-4-(3-hydroxypropyl)cyclohexanol binds to and results in increased activity of CNR2 protein] inhibits the reaction [Colforsin results in increased chemical synthesis of Cyclic AMP]] (PMID 27429655)

Effects on cell and tissue processes:
- THJ-2201 results in increased apoptotic chromosome condensation, in Kidney Tubules, Proximal, Cell Line, Mitochondria (PMID 30796436)
- THJ-2201 inhibits the reaction [etomoxir results in decreased ATP biosynthetic process], in Kidney Tubules, Proximal, Cell Line (PMID 30796436)
- THJ-2201 results in increased ATP biosynthetic process, in Kidney Tubules, Proximal, Cell Line, Mitochondria (PMID 30796436)
- CNR1 affects the reaction [THJ-2201 affects regulation of membrane hyperpolarization], in Kidney Tubules, Proximal, Cell Line, Mitochondria (PMID 30796436)
- Rimonabant inhibits the reaction [THJ-2201 affects regulation of membrane hyperpolarization], in Kidney Tubules, Proximal, Cell Line, Mitochondria (PMID 30796436)
- THJ-2201 affects regulation of membrane hyperpolarization, in Kidney Tubules, Proximal, Cell Line, Mitochondria (PMID 30796436)
- CNR1 affects the reaction [THJ-2201 affects regulation of mitochondrial membrane permeability involved in apoptotic process], in Kidney Tubules, Proximal, Cell Line, Mitochondria (PMID 30796436)
- Rimonabant inhibits the reaction [THJ-2201 affects regulation of mitochondrial membrane permeability involved in apoptotic process], in Kidney Tubules, Proximal, Cell Line, Mitochondria (PMID 30796436)
- THJ-2201 affects regulation of mitochondrial membrane permeability involved in apoptotic process, in Kidney Tubules, Proximal, Cell Line, Mitochondria (PMID 30796436)
